Aeruginopeptin 228B (cpd11388) in ModelSEED biochemistry

formula C52H72N8O15, charge 0, mass 1048.0; SMILES CCC(C)C1NC(=O)C(Cc2ccccc2)N(C)C(=O)C(C(C)O)N2C(=O)C(CCC2O)NC(=O)C(CC2C=CC(O)CC2)NC(=O)C(NC(=O)C(CCC(N)=O)NC(=O)C(O)Cc2ccc(O)cc2)C(C)OC1=O; InChIKey NPFMRWVLZMWWHA-UHFFFAOYSA-N

KEGG C15747; MetaCyc CPD-10383

Formed in:
- H2O [inside] + ATP [inside] + Aeruginopeptin 228B [outside] => ADP [inside] + Phosphate [inside] + H+ [inside] + Aeruginopeptin 228B [inside] (rxn18606, EC 3.6.3.23)